Phosphatidylcholine Biosynthesis (SMP0014205, PW015069)

Organism: Arabidopsis thaliana
Category: Metabolite Pathway / Metabolic

Summary:
Phosphatidylcholines (PC) are a class of phospholipids that incorporate a phosphocholine headgroup into a diacylglycerol backbone.  They are the most abundant phospholipid in eukaryotic cell membranes and has both structural and signalling roles.  In eukaryotes, there exist two phosphatidylcholine biosynthesis pathways: the Kennedy pathway and the methylation pathway.  The Kennedy pathway begins with the direct phosphorylation of free choline into phosphocholine followed by conversion into CDP-choline and subsequently phosphatidylcholine.  It is the major synthesis route in animals.  The methylation pathway involves the 3 successive methylations of phosphoethanolamine to form phosphocholine which is then funnelled into the Kennedy pathway to make phosphatidylcholine.  In plants, phosphatidylcholine biosynthesis is implemented using a mix between the two pathways.  An alternative of the methylation pathway uses phosphatidylethanolamine as a starting compound, but no enzyme has been found in Arabidopsis to catalyze the first methylation to form phosphatidyl-N-methylethanolamine.  Many enzymes involved in this pathway are localized to the cell membrane but are not drawn as such for clarity.  Instead, they are indicated with a dark green colour and appear to be free floating in the cytosol.  The first reaction of the Kennedy pathway involves the membrane-localized enzyme choline/ethanolamine kinase catalyzing the conversion of choline into phosphocholine.  Second, choline-phosphate cytidylyltransferase catalyzes the conversion of phosphocholine to CDP-choline.  Last, choline/ethanolaminephosphotransferase, localized to the cell membrane, catalyzes phosphatidylcholine biosynthesis from CDP-choline. It requires either magnesium or manganese ions as cofactors.  Note that phosphatidylcholine can be converted to either phosphocholine by a non-specific phospholipase or converted to choline by phospholipase D.  Phosphocholine can also be converted to choline via phosphoethanolamine/phosphocholine phosphatase.  The methylation pathway begins with serine decarboxylase catalyzing the biosynthesis of ethanolamine from serine.  It requires pyridoxal 5'-phosphate as a cofactor.  Next, choline/ethanolamine kinase, localized to the cell membrane, catalyzes the conversion of ethanolamine to phosphoethanolamine.  Phosphoethanolamine N-methyltransferase (PEAMT), located in the cytosol, then catalyzes three sequential N-methylation steps to convert phosphoethanolamine to phosphocholine.  PEAMT uses S-adenosyl-L-methionine as a methyl donor.  Phosphocholine then enters the Kennedy pathway.  Alternatively, in a subpathway parallel to the Kennedy pathway, phosphoethanolamine can be converted into phosphatidylethanolamine.  Phosphatidylethanolamine is also synthesized from phosphatidylserine in the endoplasmic reticulum by phosphatidylserine decarboxylase.  Note that phosphatidylethanolamine can be converted to either phosphoethanolamine by a non-specific phospholipase or converted to ethanolamine by phospholipase D.  The two methylated intermediates N-methylethanolamine phosphate and N-dimethylethanolamine phosphate can also undergo reactions parallel to the Kennedy pathway to form the methylated intermediates of phosphatidylethanolamine (otherwise catalyzed by phosphatidyl-N-methylethanolamine N-methyltransferase, localized to the endoplasmic reticulum membrane, to form phosphatidylcholine).

Reactions:
1. Hydrogen Ion + L-Serine => Ethanolamine + Carbon dioxide; catalyst: serine decarboxylase (EMB1075); EC 4.1.1.-; in Cytosol
2. Ethanolamine + Adenosine triphosphate => Adenosine diphosphate + Hydrogen Ion + O-Phosphoethanolamine; catalyst: choline/ethanolamine kinase (CK1); EC 2.7.1.82; in Cell Membrane
3. S-Adenosylmethionine + O-Phosphoethanolamine => S-Adenosylhomocysteine + Hydrogen Ion + N-methylethanolamine phosphate; catalyst: phosphoethanolamine N-methyltransferase 1 (XPL1); EC 2.1.1.103; in Cytosol
4. N-methylethanolamine phosphate + S-Adenosylmethionine => N-dimethylethanolamine phosphate + S-Adenosylhomocysteine + Hydrogen Ion; catalyst: phosphoethanolamine N-methyltransferase 1 (XPL1); EC 2.1.1.103; in Cytosol
5. N-dimethylethanolamine phosphate + S-Adenosylmethionine => S-Adenosylhomocysteine + Hydrogen Ion + Phosphorylcholine; catalyst: phosphoethanolamine N-methyltransferase 1 (XPL1); in Cytosol
6. Phosphorylcholine + Water => Choline + Pyrophosphate; catalyst: phosphoethanolamine/phosphocholine phosphatase (PEPC1); EC 3.1.3.75; in Cytosol
7. Choline + Adenosine triphosphate => Phosphorylcholine + Adenosine diphosphate; catalyst: choline/ethanolamine kinase (CK1); in Cell Membrane
8. Cytidine triphosphate + Phosphorylcholine => CDP-Choline + Pyrophosphate; catalyst: choline-phosphate cytidylyltransferase 1 (CCT1); EC 2.7.7.15; in Cytosol
9. N-dimethylethanolamine phosphate + Hydrogen Ion + Cytidine triphosphate => CDP-N-dimethylethanolamine + Pyrophosphate; catalyst: choline-phosphate cytidylyltransferase 1 (CCT1); EC 2.7.7.-; in Cytosol
10. Hydrogen Ion + Cytidine triphosphate + N-methylethanolamine phosphate => Pyrophosphate + CDP-N-methylethanolamine; catalyst: choline-phosphate cytidylyltransferase 1 (CCT1); EC 2.7.7.57; in Cytosol
11. O-Phosphoethanolamine + Cytidine triphosphate => Pyrophosphate + CDP-Ethanolamine; catalyst: ethanolamine-phosphate cytidylyltransferase (PECT1); EC 2.7.7.14; in Mitochondrial Outer Membrane
12. an L-1-phosphatidylserine => an L-1-phosphatidylethanolamine + Carbon dioxide; catalyst: phosphatidylserine decarboxylase proenzyme 3 (PSD3); in Endoplasmic Reticulum
13. Transport: an L-1-phosphatidylethanolamine [Endoplasmic Reticulum] => an L-1-phosphatidylethanolamine [Cytoplasm]
14. an L-1-phosphatidylethanolamine + Water => 1,2-diacyl-sn-glycerol 3-phosphate + Ethanolamine; catalyst: phospholipase D alpha (PLDALPHA1); in Cytoplasm
15. an L-1-phosphatidylethanolamine + Water => 1,2-diacyl-sn-glycerol + O-Phosphoethanolamine; catalyst: non-specific phospholipase C4 (NPC4); in Cytoplasm
16. 1,2-diacyl-sn-glycerol + CDP-Ethanolamine => Cytidine monophosphate + an L-1-phosphatidylethanolamine; catalyst: choline/ethanolaminephosphotransferase 1 (AAPT1); in Cytoplasm
17. 1,2-diacyl-sn-glycerol + CDP-N-dimethylethanolamine => Hydrogen Ion + Cytidine monophosphate + Phosphatidyl-N-dimethylethanolamine; catalyst: choline/ethanolaminephosphotransferase 1 (AAPT1); EC 2.7.8.-; in Cytoplasm
18. Transport: Phosphatidyl-N-dimethylethanolamine [Cytoplasm] => Phosphatidyl-N-dimethylethanolamine [Endoplasmic Reticulum]
19. S-Adenosylmethionine + Phosphatidyl-N-dimethylethanolamine => S-Adenosylhomocysteine + Phosphatidylcholine; catalyst: phosphatidyl-N-methylethanolamine N-methyltransferase (PLMT); EC 2.1.1.71; in Endoplasmic Reticulum
20. Transport: Phosphatidylcholine [Endoplasmic Reticulum] => Phosphatidylcholine [Cytoplasm]
21. Phosphatidylcholine + Water => Hydrogen Ion + Choline + 1,2-diacyl-sn-glycerol 3-phosphate; catalyst: phospholipase D alpha (PLDALPHA1); EC 3.1.4.4; in Cytoplasm
22. Phosphatidylcholine + Water => 1,2-diacyl-sn-glycerol + Phosphorylcholine; catalyst: non-specific phospholipase C4 (NPC4); EC 3.1.4.3; in Cytoplasm
23. CDP-N-methylethanolamine + 1,2-diacyl-sn-glycerol => Hydrogen Ion + Cytidine monophosphate + Phosphatidyl-N-methylethanolamine; catalyst: choline/ethanolaminephosphotransferase 1 (AAPT1); EC 2.7.8.-; in Cytoplasm
24. Transport: Phosphatidyl-N-methylethanolamine [Cytoplasm] => Phosphatidyl-N-methylethanolamine [Endoplasmic Reticulum]
25. S-Adenosylmethionine + Phosphatidyl-N-methylethanolamine => Phosphatidyl-N-dimethylethanolamine + S-Adenosylhomocysteine; catalyst: phosphatidyl-N-methylethanolamine N-methyltransferase (PLMT); EC 2.1.1.71; in Endoplasmic Reticulum
26. 1,2-diacyl-sn-glycerol + CDP-Choline => Hydrogen Ion + Cytidine monophosphate + Phosphatidylcholine; catalyst: choline/ethanolaminephosphotransferase 1 (AAPT1); EC 2.7.8.2; in Cytoplasm

Proteins:
choline-phosphate cytidylyltransferase 1 (CCT1, Q9ZV56); choline/ethanolamine kinase (CK1, Q9M9H6); serine decarboxylase (EMB1075, Q9MA74); phosphoethanolamine/phosphocholine phosphatase (PEPC1, Q9FZ62); phosphoethanolamine N-methyltransferase 1 (XPL1, Q9FR44); phospholipase D alpha (PLDALPHA1, Q38882); phosphatidyl-N-methylethanolamine N-methyltransferase (PLMT, Q9SAH5); phosphatidylserine decarboxylase proenzyme 3 (PSD3, A4GNA8); non-specific phospholipase C4 (NPC4, Q9SRQ7); choline/ethanolaminephosphotransferase 1 (AAPT1, O82567); ethanolamine-phosphate cytidylyltransferase (PECT1, Q9ZVI9)

Metabolites:
1,2-diacyl-sn-glycerol; 1,2-diacyl-sn-glycerol 3-phosphate; Adenosine diphosphate; Adenosine triphosphate; CDP-Choline; CDP-Ethanolamine; CDP-N-dimethylethanolamine; CDP-N-methylethanolamine; Carbon dioxide; Choline; Cytidine monophosphate; Cytidine triphosphate; Ethanolamine; Hydrogen Ion; L-Serine; N-dimethylethanolamine phosphate; N-methylethanolamine phosphate; O-Phosphoethanolamine; Phosphatidyl-N-dimethylethanolamine; Phosphatidyl-N-methylethanolamine; Phosphatidylcholine; Phosphorylcholine; Pyrophosphate; S-Adenosylhomocysteine; S-Adenosylmethionine; Water; an L-1-phosphatidylethanolamine; an L-1-phosphatidylserine

References:
PMID 25966764, PMID 22024570, PMID 22791820, PMID 17189343, PMID 22303259, PMID 15147879, PMID 11461929, PMID 23995083